A drug

## Properties
* Formula: C27H35N6O8P
* Exact mass: 602.2254
* Mol weight: 602.58

## Efficacy
* Antiviral, RNA polymerase inhibitor

## Diseases
* Coronavirus disease 2019

## Targets
* SARS coronavirus replicase

## Pathways of the targets
* Viral genome structure (ko03230)
* Coronavirus disease - COVID-19 (ko05171)

## Metabolism
* Transporter: SLCO1B1, SLCO1B3

## Class
* Antiviral
* DG03174  Anti-SARS-CoV-2 agent
* Transporter substrate
* DG02856  SLCO1B1 substrate
* DG02932  SLCO1B3 substrate

Name of this drug: Remdesivir (JAN/USAN)
KEGG drug D11472
Also called: Veklury (TN)

## Classification
* Anatomical Therapeutic Chemical (ATC) classification > J ANTIINFECTIVES FOR SYSTEMIC USE > J05 ANTIVIRALS FOR SYSTEMIC USE > J05A DIRECT ACTING ANTIVIRALS > J05AB Nucleosides and nucleotides excl. reverse transcriptase inhibitors > J05AB16 Remdesivir
* Therapeutic category of drugs in Japan > 6  Agents against pathologic organisms and parasites > 62  Chemotherapeutics > 625  Antivirals > 6250  Antivirals
* Drug groups > Antiviral > DG03174  Anti-SARS-CoV-2 agent
* Drug groups > Transporter substrate > DG02856  SLCO1B1 substrate
* Drug groups > Transporter substrate > DG02932  SLCO1B3 substrate
* Drug classes > Antiviral > DG03174  Anti-SARS-CoV-2 agent
* Antimicrobials > Antivirals > Genome replication inhibitor > Other inhibitor
* New drug approvals in the USA [br08319.html] > New molecular entities and new therapeutic biological products
* New drug approvals in Europe [br08329.html] > European public assessment reports (EPAR) authorised medicine
* New drug approvals in Japan [br08318.html] > Drugs with new active ingredients
* New drug approvals in the USA, Europe and Japan [br08328.html] > Approval dates by FDA, EMA and PMDA
* Drug metabolizing enzymes and transporters [br08309.html] > Drug transporters
* Prodrugs [br08324.html]

## Comment
* Active form of prodrug: GS-441524
* nucleoside analog
* Treatment of viral infections (broad-spectrum)
* Therapeutic category: 6250
* ATC code: J05AB16
* Product: D11472<JP/US>

## Cross-references
* CAS: 1809249-37-3
* PubChem: 384585448
